The Outer Membrane beta-Barrel Porin (OMPP) Family (TC 1.B.87)

Transporter Classification Database family. Class 1: Channels/Pores; subclass 1.B: β-Barrel Porins.

The Outer Membrane beta-Barrel Porin (OMPP) Family These protein homologs are numberous and consist of outer membrane β-barrel proteins of bacteria. They are of about uniform sizes of about 180 amino acid residues.